Tetrahydrofolate interconversion in Leptospira borgpetersenii serovar Hardjo-bovis (strain L550)

Class: One-carbon metabolism

Member: Bifunctional protein FolD, gene folD (LBL_1870), UniProt Q050D8, EC 1.5.1.5, 3.5.4.9
  (6R)-5,10-methylene-5,6,7,8-tetrahydrofolate + NADP(+) = (6R)-5,10-methenyltetrahydrofolate + NADPH [RHEA:22812]
  (6R)-5,10-methenyltetrahydrofolate + H2O = (6R)-10-formyltetrahydrofolate + H(+) [RHEA:23700]
  Evidence for the pathway: by sequence model
Member: Serine hydroxymethyltransferase, gene glyA (LBL_2127), UniProt Q04ZF5, EC 2.1.2.1
  (6R)-5,10-methylene-5,6,7,8-tetrahydrofolate + glycine + H2O = (6S)-5,6,7,8-tetrahydrofolate + L-serine [RHEA:15481]
  Cofactors: pyridoxal 5'-phosphate
  Location: Cytoplasm
  Evidence for the pathway: by sequence model
